Ligand: Tnfrsf9
Organism: Mus musculus
Protein name: Tumor necrosis factor receptor superfamily member 9

Receptors in cell-cell communication lists:
Tnfsf9 (Tumor necrosis factor ligand superfamily member 9): listed by Baccin 2020; most lists have ligand and receptor the other way round; membrane ligand; curators' verdict: correct; PMID 28789924